formaldehyde assimilation I (serine pathway)

17 reactions in ModelSEED biochemistry, ordered through shared intermediates.

1. (S)-malate:NAD+ oxidoreductase (rxn00248): NAD + L-Malate <=> NADH + Oxaloacetate + H+. EC 1.1.1.299, 1.1.1.37; dG'0 5.6 +/- 1.1 kcal/mol (openTECR)
2. (S)-Malate:CoA ligase (ADP-forming) (rxn00934): ATP + CoA + L-Malate <=> ADP + Phosphate + Malyl-CoA. EC 6.2.1.9; dG'0 -1.3 +/- 2.0 kcal/mol (dGPredictor)
3. (3S)-3-carboxy-3-hydroxypropanoyl-CoA glyoxylate-lyase (acetyl-CoA-forming) (rxn00331): Malyl-CoA <=> Acetyl-CoA + Glyoxalate. EC 4.1.3.24; dG'0 3.5 +/- 0.0 kcal/mol (openTECR)
4. L-Serine:glyoxylate aminotransferase (rxn00424): Glyoxalate + L-Serine <=> Glycine + Hydroxypyruvate. EC 2.6.1.45; dG'0 -0.8 +/- 0.4 kcal/mol (eQuilibrator)
5. D-Glycerate:NAD+ 2-oxidoreductase (rxn01011): NAD + Glycerate <=> NADH + H+ + Hydroxypyruvate. EC 1.1.1.26, 1.1.1.29, 1.1.1.81; dG'0 7.2 +/- 1.2 kcal/mol (openTECR)
6. D-Glycerate:NADP+ 2-oxidoreductase (rxn01013): NADP + Glycerate <=> NADPH + H+ + Hydroxypyruvate. EC 1.1.1.79, 1.1.1.81; dG'0 6.4 +/- 1.5 kcal/mol (dGPredictor)
7. ATP:(R)-glycerate 2-phosphotransferase (rxn08647): ATP + Glycerate <=> ADP + H+ + 2-Phospho-D-glycerate. EC 2.7.1.-, 2.7.1.165, 2.7.1.31; dG'0 -1.6 +/- 0.2 kcal/mol (eQuilibrator)
8. 2-phospho-D-glycerate hydro-lyase (phosphoenolpyruvate-forming) (rxn00459): 2-Phospho-D-glycerate <=> H2O + Phosphoenolpyruvate. EC 4.2.1.11; dG'0 -0.8 +/- 0.3 kcal/mol (openTECR)
9. phosphate:oxaloacetate carboxy-lyase (phosphorylating) (rxn20508): Phosphoenolpyruvate + H2CO3 => Phosphate + Oxaloacetate. EC 4.1.1.31; dG'0 -8.3 +/- 1.5 kcal/mol (dGPredictor)
10. D-glycerate:NADP+ 2-oxidoreductase (rxn19919): Glycerate + NAD-P-OR-NOP <=> H+ + Hydroxypyruvate + NADH-P-OR-NOP. EC 1.1.1.81
11. unnamed reaction (rxn45552): Formaldehyde + THF-GLU-N <=> H2O
12. 5,10-Methylenetetrahydrofolate:glycine hydroxymethyltransferase (rxn00692): H2O + Glycine + 5-10-Methylenetetrahydrofolate <=> L-Serine + Tetrahydrofolate. EC 2.1.2.1; dG'0 1.5 +/- 0.2 kcal/mol (openTECR)
13. R09093 (rxn12217): Formaldehyde + Tetrahydrofolate <=> H2O + 5-10-Methylenetetrahydrofolate. dG'0 -6.0 +/- 0.3 kcal/mol (eQuilibrator)
14. 2-Phospho-D-glycerate 2,3-phosphomutase (rxn01106): 2-Phospho-D-glycerate <=> 3-Phosphoglycerate. EC 5.4.2.1, 5.4.2.11, 5.4.2.12; dG'0 -1.4 +/- 0.2 kcal/mol (openTECR)
15. RXN-2802.c (rxn23808): 2 H2O + Acetyl-CoA => CoA + Glyoxalate + 5 H+. dG'0 -19.7 +/- 1.7 kcal/mol (dGPredictor)
16. unnamed reaction (rxn44035): 2 NADPH + CO2 + 2 Acetyl-CoA + H+ + ETF-Oxidized <=> 2 NADP + CoA + Glyoxalate + Propionyl-CoA + ETF-Reduced
17. unnamed reaction (rxn48466): L-Serine + THF-GLU-N <=> H2O + Glycine. EC 2.1.2.1

Classes: Formaldehyde Assimilation; C1 Compound Utilization and Assimilation; Degradation/Utilization/Assimilation

Contains: glycine biosynthesis I